S 33084
organism not stated, Comparative Toxicogenomics Database, MeSH C408389

Interactions in context:
- S 33084 binds to and results in decreased activity of DRD3 protein (PMID 19118628, 19733554)
